ABL1: innate immunity interactions
Curated in InnateDB. Organism: Homo sapiens.

- ABL1 interacts with CSF1 (transcriptional regulation; CSF1 dna). chromatin immunoprecipitation assays, T cell, T-lymphocyte cell line, PMID 18619508
- ABL1 interacts with JUN (physical association). coimmunoprecipitation, T cell, T-lymphocyte cell line, PMID 18619508; affinity chromatography technology, PMID 19818398; affinity chromatography technology, PMID 18619508
- ABL1 interacts with TERT (physical association). coimmunoprecipitation, epithelial cell, embryonic kidney cell line, PMID 10837221; anti tag coimmunoprecipitation, epithelial cell, embryonic kidney cell line, PMID 10837221
- BTK physically interacts with ABL1 (physical interaction). protein kinase assay, kidney cell line, PMID 12445832; anti tag coimmunoprecipitation, kidney cell line, PMID 12445832
- BTK physically interacts with ABL1 (physical interaction; BTK as enzyme, ABL1 as enzyme target). protein kinase assay, kidney cell line, PMID 12445832; anti tag coimmunoprecipitation, kidney cell line, PMID 12445832
- Complex of 3 interactors (physical interaction). coimmunoprecipitation, Burkitt lymphoma cell line, PMID 17992189
- EGR1 interacts with ABL1 (physical association; ABL1 dna). chromatin immunoprecipitation array, monocyte, peripheral blood, PMID 19374776
- GRAP interacts with ABL1 (physical association). anti bait coimmunoprecipitation, lymphocyte, chronic myeloid leukemia cell line, PMID 8647802
- GRB2 interacts with ABL1 (physical association). affinity chromatography technology, PMID 9407116; anti bait coimmunoprecipitation, lymphocyte, chronic myeloid leukemia cell line, PMID 8647802; affinity chromatography technology, PMID 19380743; affinity chromatography technology, PMID 19823681; affinity chromatography technology, PMID 16955467; affinity chromatography technology, PMID 23950177
- MAVS interacts with ABL1 (physical association). anti bait coimmunoprecipitation, embryonic kidney cell line, PMID 19914245; coimmunoprecipitation, epithelial cell, embryonic kidney cell line, PMID 19914245; anti tag coimmunoprecipitation, PMID 19914245; far western blotting, PMID 19914245
- MTOR interacts with ABL1 (physical association). coimmunoprecipitation, epithelial cell, breast adenocarcinoma cell line, PMID 10753870; affinity chromatography technology, PMID 10753870
- PLCG1 interacts with ABL1 (physical association). peptide array, PMID 17474147
- Phosphorylation of TERT by ABL1 (phosphorylation reaction; ABL1 as enzyme, TERT as enzyme target). protein kinase assay, epithelial cell, embryonic kidney cell line, PMID 10837221
- Phosphorylation of BTK by ABL1 (phosphorylation; ABL1 as enzyme, BTK as enzyme target). protein kinase assay, kidney cell line, PMID 12445832
- Phosphorylation of JUN by ABL1 (phosphorylation reaction; ABL1 as enzyme, JUN as enzyme target). in-gel kinase assay, T cell, T-lymphocyte cell line, PMID 18619508